Reaction: selenite + 4 glutathione = glutathione disulfide + Selenodiglutathione + 3 H2O
Not balanced or not checked.
Compounds:
- selenite (MNXM1157; chebi:18212), O3Se, charge -2, SMILES O=[Se]([O-])[O-]
- glutathione (MNXM490899; chebi:57925), C10H16N3O6S, charge -1, SMILES [NH3+][C@@H](CCC(=O)N[C@@H](CS)C(=O)NCC(=O)[O-])C(=O)[O-]
- glutathione disulfide (MNXM1371191; chebi:58297), C20H30N6O12S2, charge -2, SMILES [NH3+][C@@H](CCC(=O)N[C@@H](CSSC[C@H](NC(=O)CC[C@H]([NH3+])C(=O)[O-])C(=O)NCC(=O)[O-])C(=O)NCC(=O)[O-])C(=O)[O-]
- Selenodiglutathione (MNXM740174; biggM:dgslnt)
- H2O (WATER; mnx:WATER), H2O, charge 0, SMILES [H]O[H]

The same reaction in each source database:
- BiGG: Selenodiglutathione + Oxidized glutathione + 3 H2O H2O = 4 Reduced glutathione + 2 H+ + Selenite

Names: Selenate glutathione reductase

Source identifiers: BiGG SELGTHR
MetaNetX MNXR146400
